MNXR121062: reaction in the MetaNetX namespace

Reaction: (25R)-3-oxocholest-4-en-26-ol (MNXM145954) + 2 an oxidized ferredoxin [iron-sulfur] cluster (MNXM178) + H2O (WATER) = 2 a reduced ferredoxin [iron-sulfur] cluster (MNXM169) + 2 H(+) (MNXM1) + O2 (MNXM735438) + cholest-4-en-3-one (MNXM973)
Mass and charge balanced.
Compounds:
- (25R)-3-oxocholest-4-en-26-ol (MNXM145954; chebi:83861), C27H44O2, charge 0, SMILES C[C@@H](CO)CCC[C@@H](C)[C@H]1CC[C@H]2[C@@H]3CCC4=CC(=O)CC[C@]4(C)[C@H]3CC[C@]12C
- an oxidized ferredoxin [iron-sulfur] cluster (MNXM178; metacycM:Oxidized-ferredoxins), Fe2S2*8, charge 2, SMILES [*][*][Fe+3]1([*][*])[S-2][Fe+3]([*][*])([*][*])[S-2]1
- H2O (WATER; mnx:WATER), H2O, charge 0, SMILES [H]O[H]
- a reduced ferredoxin [iron-sulfur] cluster (MNXM169; metacycM:Reduced-ferredoxins), Fe2S2*8, charge 1, SMILES [*][*][Fe+2]1([*][*])[S-2][Fe+3]([*][*])([*][*])[S-2]1
- H(+) (MNXM1; mnx:PROTON), H, charge 1, SMILES [H+]
- O2 (MNXM735438; chebi:15379), O2, charge 0, SMILES O=O
- cholest-4-en-3-one (MNXM973; chebi:16175), C27H44O, charge 0, SMILES CC(C)CCC[C@@H](C)[C@H]1CC[C@H]2[C@@H]3CCC4=CC(=O)CC[C@]4(C)[C@H]3CC[C@]12C

The same reaction in each source database:
- MetaCyc RXN-17646: cholest-4-en-3-one + dioxygen + 2 a reduced ferredoxin [iron-sulfur] cluster + 2 H+ => (25R)-26-hydroxycholest-4-en-3-one + H2O + 2 an oxidized ferredoxin [iron-sulfur] cluster
